Ligand: disulfiram
Type: synthetic organic, approved drug

Targets:
aldehyde dehydrogenase 2 family member [Aldh2] (inhibitor, inhibition; pIC50 4.4; rat; PMID 10974203)
gasdermin D [Gsdmd] (inhibitor, inhibition; pIC50 6.4; mouse; PMID 31191857)